Pathway figure: Wnt signaling pathway is regulated by SFRPs, epigenetic gatekeepers and APC; a genetic gatekeeper
Paper: Epigenetic Changes (Aberrant DNA Methylation) in Colorectal Neoplasia. Young S. Kim, et al. Gut Liver. 2007 Jun;1(1):1-11. PMC2871659, F5
Possible Homo sapiens genes, matched automatically to the figure's text: WNT7B, WNT16, WNT6, WNT5A, WNT7A, WNT5B, WNT3, WNT8A, WNT8B, WNT3A, WNT2, WNT11, WNT9A, APC, WNT10A, WNT1, WNT4, WNT2B, WNT10B, CTNNB1, WNT9B

Caption: Wnt signaling pathway is regulated by SFRPs, epigenetic gatekeepers and APC; a genetic gatekeeper. In normal colon epithelial cells, secreted frizzled related proteins (SFRPs) inhibit Wnt signaling by competing with Wnt ligand for binding to their receptor, Frizzled (FRZ). In cancer cells, however, methylation of CpG islands of the promoters of SFRPs inhibits their transcription causing the Wnt signaling pathway to become active. Thus, SFRPs function as an epigenetic gatekeeper. When Wnt signaling is inactive in normal colon epithelial cells, the APC complex phosphorylates β-catenin leading to its degradation preventing the nuclear accumulation of β-catenin and its binding to Lef/Tcf HMG box transcription factors. These events result in the differentiation and homeostasis of colonic epithelial cells. In cancer cells, mutated APC allow unphosphorylated β-catenin to translocate to nucleus and activate transcription of genes that promote cell proliferation and survival. Therefore, APC expression functions as a genetic gatekeeper.
